MNXR186362: reaction in the MetaNetX namespace

Reaction: 3''-O-acetyl-ADP-D-ribose = 2''-O-acetyl-ADP-D-ribose
Mass and charge balanced.

The same reaction in each source database:
- MetaCyc RXN-19921: 2''-O-acetyl-ADP-ribose <=> 3''-O-acetyl-ADP-ribose
- ModelSEED rxn45551: O-Acetyl-ADP-ribose = 3''-O-acetyl-ADP-ribose
